# ATOH1 (atonal bHLH transcription factor 1)

Organism: Homo sapiens
Source: CollecTRI
Content: signed transcription factor to target gene interactions collected from curated and text-mined resources

Activated targets (6):
- ATOH1 (atonal bHLH transcription factor 1): ExTRI, NTNU curated; PMID 12642498, 14757642, 17900924
- BARHL2 (BarH like homeobox 2): GEREDB; PMID 18723012
- CHRNA1 (cholinergic receptor nicotinic alpha 1 subunit): ExTRI, NTNU curated; PMID 17961150
- HES6 (hes family bHLH transcription factor 6): ExTRI, GEREDB, GOA, NTNU curated, SIGNOR, TRRUST; PMID 17826772
- MUC2 (mucin 2, oligomeric mucus/gel-forming): ExTRI, GEREDB, NTNU curated, SIGNOR, TRRUST; PMID 16382053, 17000673
- NEUROG1 (neurogenin 1): GEREDB; PMID 20495996

Repressed targets (2):
- FGFR1 (fibroblast growth factor receptor 1): GEREDB; PMID 20876657
- CDH1 (cadherin 1): GEREDB; PMID 20876657

Targets with no sign in the literature, counted as activated by default (7):
- POU4F3 (POU class 4 homeobox 3): ExTRI, GEREDB, NTNU curated; PMID 19908278
- PCSK6 (proprotein convertase subtilisin/kexin type 6): ExTRI, NTNU curated; PMID 11736660
- ATOH7 (atonal bHLH transcription factor 7): ExTRI, NTNU curated; PMID 17900924
- MUC6 (mucin 6, oligomeric mucus/gel-forming (gene/pseudogene)): GEREDB; PMID 16647036
- MUC5AC (mucin 5AC, oligomeric mucus/gel-forming): GEREDB; PMID 16647036
- BDNF (brain derived neurotrophic factor): GEREDB; PMID 15844198
- BARHL1 (BarH like homeobox 1): ExTRI, GEREDB, NTNU curated; PMID 16384683, 18212062
